OTX015
Homo sapiens, Comparative Toxicogenomics Database, MeSH C000605331

OTX015 results in decreased expression of mRNA:
- AGXT, AIFM3, AKR1D1, ALDH8A1, ALOX5AP, APOL3, ASB4, C8A, C9orf152, CASC19, CCDC154, CISH, CLDN2, CPB2, CTSS, CYP8B1, DEPTOR, DNAH17, DRC7, ENPP7, EPO, EVA1A-AS, FAM222A-AS1, FRMPD2, FUT6, GDPD3, GGT1, GPAM, GPD1, GRAP, GSTA1, HAGLR, HAVCR1, HCAR1, HISLA, HNF1A-AS1, HNF4A-AS1, HS1BP3-IT1, HS3ST5, IL1RN, INHA, INHBE, ITGA10, ITIH1, KRTAP3-1, LCN15, LCP1, LDLRAD1, LEAP2, LGALS2, LIF, LINC00242, LINC00261, LINC00870, LINC01348, LINC01484, LINC01819, LINC01948, LINC02015, LINC02119, LINC02348, LINC02413, LINC02481, LINC02535, LINC02675, LINC03064, LNCAROD, LY6D, LYVE1, MAB21L3, MAB21L4, MASP1, MBOAT4, MIR3142HG, MLKL, NAGS, NFE2, NMI, NPSR1-AS1, NR1H4, NT5DC4, PAK1, PART1, PCAT2, PCYT1B, PDE3A, PDIA2, PLCH2, POU2AF1, PPP2R2C, PRR7-AS1, PSMB10, PSMB8, RAMP2, RHBDL2, RIPPLY3, RNASE4, RNY4, SECTM1, SLA2, SLC17A2, SLC22A9, SLC6A9, SNHG25, SRRM3, SSPOP, TAT, TBX3-AS1, TBX4, TMEM74B, TMPRSS3, TRIM22, TRIM50, TSPAN1, TUBB1, TUSC8, UICLM, UNC5CL, UNC93A, UPB1, VAV3, XAF1 (PMID 35486664)
- MIR155, MIR204, MIR21, MIR29B1, MIR580, MIR639, MIR92A1, PRMT5 (PMID 30076183)
- BCL2, BCL2L1, CDK6, MYC, PIM1 (PMID 30647404)
- BRD4, GNL3, GSTM1, GSTT1, NFE2L2 (PMID 33806232)
- BRD3, MTHFD1L (PMID 27388964)

OTX015 results in increased expression of mRNA:
- ABCA5, ABLIM2, ADGRB2, ARC, ARMH4, ARRDC4, CAPN5, CCNT2-AS1, CEP83-DT, CHKB-DT, CPB2-AS1, CYP7B1, DACT3, DHRS2, DPY19L2P2, DPYSL3, DSEL, EFNB2, EFR3B, FAM171B, FOS, G6PD, GEMIN8P4, GPC5, HAP1, HMGN1P8, IDUA, INA, KCNC3, KIAA0513, LFNG, LINC00910, MAFA, MAP1A, MIR210HG, MIR5087, NEAT1, NRGN, PAG1, PLIN5, PPM1J, RAB6B, RIMS4, RNA5SP221, RNU1-2, RNVU1-2, RNVU1-3, RNVU1-30, RNVU1-8, S100A9, SLC35F1, SLFN5, SLIT2, SMPD3, SNPH, TANC2, TENT5C, THEMIS2, TMEM175, TXNIP, VWA5B2, YPEL1, ZC3H10, ZC3H6, ZNF117, ZNF837 (PMID 35486664)
- MIR1181, MIR1246, MIR182, MIR191, MIR3136, MIR345, MIR3605, MIR433, MIR582, MIR652, MIR760, MIR765, MIR935, MIR96 (PMID 30076183)
- BRD2, CDKN1A, H2BC12, H2BC21, HEXIM1, MYC, SESN3 (PMID 27388964)

OTX015 results in decreased expression of protein:
- BCL2, BRD4, GNL3, NFE2L2, PROM1 (PMID 33806232)
- MYC, SLC19A1 (PMID 26051217)
- PRMT5 (PMID 30076183)

OTX015 affects the expression of mRNA:
- MIR221, MIR3613, MIR487B, MIR498, MIR630 (PMID 30076183)
- H2BC11, H4C14 (PMID 27388964)

OTX015 results in increased expression of protein:
- ATM, H2AX, PTEN (PMID 33806232)
- BRD4 (PMID 26051217)

OTX015 results in decreased phosphorylation of protein:
- AKT1 (PMID 33806232)

OTX015 affects the cleavage of protein:
- PARP1 (PMID 26051217)

Interactions in context:
- OTX015 inhibits the reaction [BRD4 protein binds to PRMT5 gene] (PMID 30076183)
- OTX015 results in increased expression of and results in increased cleavage of CASP3 protein (PMID 33806232)
- OTX015 inhibits the reaction [prostratin results in increased expression of CD69 protein] (PMID 27067814)
- OTX015 results in increased expression of and affects the localization of CDKN1A protein (PMID 33806232)
- OTX015 inhibits the reaction [prostratin results in increased expression of IL2RA protein] (PMID 27067814)
- OTX015 inhibits the reaction [PRMT5 protein binds to MIR96 promoter] (PMID 30076183)
- OTX015 deficiency inhibits the reaction [OTX015 results in decreased expression of MYC protein] (PMID 26051217)
- OTX015 results in increased expression of and results in increased cleavage of PARP1 protein (PMID 33806232)
- PTEN protein promotes the reaction [OTX015 results in increased cleavage of PARP1 protein] (PMID 33806232)
- OTX015 deficiency inhibits the reaction [OTX015 results in decreased expression of SLC19A1 protein] (PMID 26051217)

Effects on cell and tissue processes:
- OTX015 results in increased apoptotic process, in Ovary, Cell Line, Tumor (PMID 33806232)
- OTX015 results in decreased cell migration, in Ovary, Cell Line, Tumor (PMID 33806232)
- GNL3 protein affects the reaction [OTX015 results in decreased cell population proliferation], in Ovary, Cell Line, Tumor (PMID 33806232)
- OTX015 affects cell population proliferation, in B-Lymphocytes, Cell Line, Tumor (PMID 26051217)
- [OTX015 co-treated with Everolimus] results in decreased cell population proliferation, in Brain, Cell Line, Tumor (PMID 27388964)
- [OTX015 co-treated with Irinotecan] results in decreased cell population proliferation, in Brain, Cell Line, Tumor (PMID 27388964)
- [OTX015 co-treated with Temozolomide] results in decreased cell population proliferation, in Brain, Cell Line, Tumor (PMID 27388964)
- OTX015 deficiency inhibits the reaction [OTX015 affects cell population proliferation], in B-Lymphocytes, Cell Line, Tumor (PMID 26051217)
- OTX015 results in decreased cell population proliferation, in Breast, Cell Line, Tumor (PMID 27256375)
- OTX015 results in decreased cell population proliferation, in Brain, Cell Line, Tumor (PMID 27388964)
- OTX015 results in decreased cell population proliferation, in Ovary, Cell Line, Tumor (PMID 33806232)
- OTX015 affects cellular metabolic process, in Hep G2 Cells (PMID 35486664)
- OTX015 promotes the reaction [rucaparib results in decreased cellular metabolic process], in Ovary, Cell Line, Tumor (PMID 32927276)
- OTX015 results in increased cellular response to ionizing radiation, in Ovary, Cell Line, Tumor (PMID 33806232)
- [OTX015 results in increased cellular response to ionizing radiation] which results in increased expression of and results in increased cleavage of CASP3 protein, in Ovary, Cell Line, Tumor (PMID 33806232)
- [OTX015 results in increased cellular response to ionizing radiation] which results in increased expression of and results in increased cleavage of PARP1 protein, in Ovary, Cell Line, Tumor (PMID 33806232)
- [OTX015 results in increased cellular response to ionizing radiation] which results in increased expression of ATM protein, in Ovary, Cell Line, Tumor (PMID 33806232)
- [OTX015 results in increased cellular response to ionizing radiation] which results in increased expression of CDKN1A protein, in Ovary, Cell Line, Tumor (PMID 33806232)
- [OTX015 results in increased cellular response to ionizing radiation] which results in increased expression of H2AX protein, in Ovary, Cell Line, Tumor (PMID 33806232)
- [OTX015 results in increased cellular response to ionizing radiation] which results in increased expression of PRKDC protein, in Ovary, Cell Line, Tumor (PMID 33806232)
- OTX015 affects chromatin remodeling, in Blood, Cell Line, Tumor (PMID 30647404)
- [OTX015 affects chromatin remodeling] which results in decreased expression of BCL2L1 mRNA, in Blood, Cell Line, Tumor (PMID 30647404)
- [OTX015 affects chromatin remodeling] which results in decreased expression of BCL2 mRNA, in Blood, Cell Line, Tumor (PMID 30647404)
- [OTX015 affects chromatin remodeling] which results in decreased expression of CDK6 mRNA, in Blood, Cell Line, Tumor (PMID 30647404)
- [OTX015 affects chromatin remodeling] which results in decreased expression of MYC mRNA, in Blood, Cell Line, Tumor (PMID 30647404)
- [OTX015 affects chromatin remodeling] which results in decreased expression of PIM1 mRNA, in Blood, Cell Line, Tumor (PMID 30647404)
- [OTX015 affects chromatin remodeling] which results in increased expression of CDKN1A mRNA, in Blood, Cell Line, Tumor (PMID 30647404)
- [OTX015 affects chromatin remodeling] which results in increased expression of HEXIM1 mRNA, in Blood, Cell Line, Tumor (PMID 30647404)
- OTX015 results in increased DNA catabolic process, endonucleolytic, in Ovary, Cell Line, Tumor (PMID 33806232)
- OTX015 affects G1/S transition of mitotic cell cycle, in Brain, Cell Line, Tumor (PMID 27388964)
- OTX015 results in decreased G2/M transition of mitotic cell cycle, in Brain, Cell Line, Tumor (PMID 27388964)
- OTX015 affects mitotic cell cycle process, in Ovary, Cell Line, Tumor (PMID 33806232)
- [OTX015 affects mitotic cell cycle process] which results in decreased mitotic G2 phase, in Ovary, Cell Line, Tumor (PMID 33806232)
- [OTX015 affects mitotic cell cycle process] which results in decreased mitotic S phase, in Ovary, Cell Line, Tumor (PMID 33806232)
- [OTX015 affects mitotic cell cycle process] which results in increased mitotic G1 phase, in Ovary, Cell Line, Tumor (PMID 33806232)
- OTX015 results in increased negative regulation of mitotic cell cycle, in Brain, Cell Line, Tumor (PMID 27388964)
- OTX015 inhibits the reaction [Anti-Retroviral Agents results in decreased release from viral latency], in T-Lymphocytes (PMID 27067814)
- OTX015 results in increased release from viral latency, in Jurkat Cells (PMID 27067814)
- [OTX015 results in increased release from viral latency] which results in increased phosphorylation of CDK9 protein, in Jurkat Cells (PMID 27067814)
- prostratin promotes the reaction [OTX015 results in increased release from viral latency], in Jurkat Cells (PMID 27067814)
